lipid-dependent phytate biosynthesis II (via Ins(1,3,4)P₃)

Organism: Arabidopsis thaliana
Source: AraCyc PMN 17

Reaction steps:
1. D-myo-inositol (1,3,4)-trisphosphate + ATP => H+ + D-myo-inositol (1,3,4,6)-tetrakisphosphate + ADP (EC 2.7.1.159; 2.7.1.133-RXN)
   enzyme: inositol-1,3,4-trisphosphate 5/6-kinase, encoded by AT4G08170; evidence: PMID 23595027
   enzyme: inositol-1,3,4-trisphosphate 5/6-kinase, encoded by AT4G33770, AT2G43980
   enzyme: Ins(1,3,4)P3 6-kinase, encoded by AT5G16760; evidence: PMID 9126335. Note: The Arabidopsis thaliana gene AT5g16760 encodes a protein with Ins(1,3,4) 5-/6-kinase activity. AtIpk1 was recombinantly expressed in E.coli and purified to test its substrate specificity. The enzyme was shown to use Ins(1,3,4)P3 as a substrate to produce Ins(1,3,4,5)P4 and Ins(1,3,4,6)P4 in a 3:1 ratio [PMID 9126335]. No evidence of the phosphorylation of Ins(1,4,5)P3, Ins(1,4)P2, Ins(1)P, Ins(2)P, Ins(3)P or cyclic Ins(1,2)P by the recombinant protein was found [PMID 9126335].
2. D-myo-inositol (1,3,4,6)-tetrakisphosphate + ATP => H+ + 1D-myo-inositol (1,2,3,4,6)-pentakisphosphate + ADP (EC 2.7.1; RXN-7185)
   enzyme: polyphosphate 2-kinase, encoded by IPK1 (AT5G42810); evidence: PMID 16107538. Note: The Arabidopsis thaliana gene IPK1 encodes a protein with inositol polyphosphate 2-kinase activity. AtIpk1 was recombinantly expressed in E.coli and purified to test its substrate specificity. In the Arabidopsis thaliana atipk1-1 mutants containing a T-DNA insertion in the IPK1 gene, seed phytate (InsP6) levels are reduced by 83% of that of wild-type Arabidopsis plants [PMID 16107538]. Interestingly, the levels of InsP6 precursors (InsP4 and InsP5) increased significantly leading to the production of a total amount of IPs similar to that of wild-type.
3. 1D-myo-inositol (1,2,3,4,6)-pentakisphosphate + ATP => H+ + phytate + ADP (EC 2.7.1.140; RXN-7186)
   enzyme: polyphosphate 5-kinase, encoded by IPK2β (AT5G61760); evidence: PMID 16107538, 12226109. Note: The Arabidopsis thaliana gene IPK2β encodes a protein with inositol polyphosphate 6-/3-/5-kinase activity. AtIpk2β's 6-/3-kinase activity is predominant, and this enzyme was shown to convert Ins(1,4,5)P3 to Ins(1,3,4,5,6)P5, predominantly via an Ins(1,4,5,6)P4 intermediate. This enzyme was also shown to display a novel 5-kinase activity towards Ins(1,3,4,6)P4 and Ins(1,2,3,4,6)P5 [PMID 12226109]. The protein was recombinantly expressed in E.coli and purified to test its substrate specificity. The enzyme was also shown to restore inositol polyphosphate production and the temperature-sensitive growth of ipk2Δ yeast mutant lacking but not that of yeast mutants ipk1Δ or kcs1Δ [PMID 12226109].
   enzyme: polyphosphate 5-kinase, encoded by IPK2α (AT5G07370); evidence: PMID 16107538, 12226109. Note: The Arabidopsis thaliana gene IPK2α encodes a protein with inositol polyphosphate 6-/3-/5-kinase activity. AtIpk2α 6-/3-kinase activity is predominant, and this enzyme was shown to convert Ins(1,4,5)P3 to Ins(1,3,4,5,6)P5, predominantly via an Ins(1,4,5,6)P4 intermediate. This enzyme was also shown to display a novel 5-kinase activity towards Ins(1,3,4,6)P4 and Ins(1,2,3,4,6)P5 [PMID 12226109]. The protein was recombinantly expressed in E.coli and purified to test its substrate specificity. The enzyme was also shown to restore inositol polyphosphate production and the temperature-sensitive growth of ipk2Δ yeast mutant lacking but not that of yeast mutants ipk1Δ or kcs1Δ [PMID 12226109].
4. D-myo-inositol (1,3,4)-trisphosphate + ATP <=> H+ + D-myo-inositol (1,3,4,5)-tetrakisphosphate + ADP (EC 2.7.1.159; 2.7.1.139-RXN)
   enzyme: inositol-1,3,4-trisphosphate 5/6-kinase, encoded by AT4G08170; evidence: PMID 23595027
   enzyme: inositol-1,3,4-trisphosphate 5/6-kinase, encoded by AT4G33770, AT2G43980
   enzyme: Ins(1,3,4)P3 5-kinase, encoded by AT5G16760; evidence: PMID 9126335. Note: The Arabidopsis thaliana gene AT5g16760 encodes a protein with Ins(1,3,4) 5-/6-kinase activity. AtIpk1 was recombinantly expressed in E.coli and purified to test its substrate specificity. The enzyme was shown to use Ins(1,3,4)P3 as a substrate to produce Ins(1,3,4,5)P4 and Ins(1,3,4,6)P4 in a 3:1 ratio [PMID 9126335]. No evidence of the phosphorylation of Ins(1,4,5)P3, Ins(1,4)P2, Ins(1)P, Ins(2)P, Ins(3)P or cyclic Ins(1,2)P by the recombinant protein was found [PMID 9126335].
5. D-myo-inositol (1,3,4,5)-tetrakisphosphate + ATP => H+ + D-myo-inositol 1,3,4,5,6-pentakisphosphate + ADP (EC 2.7.1.151; RXN-7184)
   enzyme: polyphosphate 6-kinase, encoded by IPK2β (AT5G61760); evidence: PMID 16107538, 12226109. Note: The Arabidopsis thaliana gene IPK2β encodes a protein with inositol polyphosphate 6-/3-/5-kinase activity. AtIpk2β's 6-/3-kinase activity is predominant, and this enzyme was shown to convert Ins(1,4,5)P3 to Ins(1,3,4,5,6)P5, predominantly via an Ins(1,4,5,6)P4 intermediate. This enzyme was also shown to display a novel 5-kinase activity towards Ins(1,3,4,6)P4 and Ins(1,2,3,4,6)P5 [PMID 12226109]. The protein was recombinantly expressed in E.coli and purified to test its substrate specificity. The enzyme was also shown to restore inositol polyphosphate production and the temperature-sensitive growth of ipk2Δ yeast mutant lacking but not that of yeast mutants ipk1Δ or kcs1Δ [PMID 12226109].
   enzyme: polyphosphate 6-kinase, encoded by IPK2α (AT5G07370); evidence: PMID 16107538, 12226109. Note: The Arabidopsis thaliana gene IPK2α encodes a protein with inositol polyphosphate 6-/3-/5-kinase activity. AtIpk2α 6-/3-kinase activity is predominant, and this enzyme was shown to convert Ins(1,4,5)P3 to Ins(1,3,4,5,6)P5, predominantly via an Ins(1,4,5,6)P4 intermediate. This enzyme was also shown to display a novel 5-kinase activity towards Ins(1,3,4,6)P4 and Ins(1,2,3,4,6)P5 [PMID 12226109]. The protein was recombinantly expressed in E.coli and purified to test its substrate specificity. The enzyme was also shown to restore inositol polyphosphate production and the temperature-sensitive growth of ipk2Δ yeast mutant lacking but not that of yeast mutants ipk1Δ or kcs1Δ [PMID 12226109].
6. D-myo-inositol (1,3,4,6)-tetrakisphosphate + ATP => H+ + D-myo-inositol 1,3,4,5,6-pentakisphosphate + ADP (EC 2.7.1.140; 2.7.1.140-RXN)
   enzyme: polyphosphate 5-kinase, encoded by IPK2β (AT5G61760); evidence: PMID 16107538, 12226109. Note: The Arabidopsis thaliana gene IPK2β encodes a protein with inositol polyphosphate 6-/3-/5-kinase activity. AtIpk2β's 6-/3-kinase activity is predominant, and this enzyme was shown to convert Ins(1,4,5)P3 to Ins(1,3,4,5,6)P5, predominantly via an Ins(1,4,5,6)P4 intermediate. This enzyme was also shown to display a novel 5-kinase activity towards Ins(1,3,4,6)P4 and Ins(1,2,3,4,6)P5 [PMID 12226109]. The protein was recombinantly expressed in E.coli and purified to test its substrate specificity. The enzyme was also shown to restore inositol polyphosphate production and the temperature-sensitive growth of ipk2Δ yeast mutant lacking but not that of yeast mutants ipk1Δ or kcs1Δ [PMID 12226109].
   enzyme: polyphosphate 5-kinase, encoded by IPK2α (AT5G07370); evidence: PMID 16107538, 12226109. Note: The Arabidopsis thaliana gene IPK2α encodes a protein with inositol polyphosphate 6-/3-/5-kinase activity. AtIpk2α 6-/3-kinase activity is predominant, and this enzyme was shown to convert Ins(1,4,5)P3 to Ins(1,3,4,5,6)P5, predominantly via an Ins(1,4,5,6)P4 intermediate. This enzyme was also shown to display a novel 5-kinase activity towards Ins(1,3,4,6)P4 and Ins(1,2,3,4,6)P5 [PMID 12226109]. The protein was recombinantly expressed in E.coli and purified to test its substrate specificity. The enzyme was also shown to restore inositol polyphosphate production and the temperature-sensitive growth of ipk2Δ yeast mutant lacking but not that of yeast mutants ipk1Δ or kcs1Δ [PMID 12226109].
   follows step 1
7. ATP + D-myo-inositol 1,3,4,5,6-pentakisphosphate => ADP + phytate + H+ (EC 2.7.1.158; RXN-7163)
   enzyme: inositol-pentakisphosphate 2-kinase, encoded by AT1G58643, AT1G22100, AT1G59312, AT1G58936, AT1G59171
   enzyme: polyphosphate 2-kinase, encoded by IPK1 (AT5G42810); evidence: PMID 16107538. Note: The Arabidopsis thaliana gene IPK1 encodes a protein with inositol polyphosphate 2-kinase activity. AtIpk1 was recombinantly expressed in E.coli and purified to test its substrate specificity. In the Arabidopsis thaliana atipk1-1 mutants containing a T-DNA insertion in the IPK1 gene, seed phytate (InsP6) levels are reduced by 83% of that of wild-type Arabidopsis plants [PMID 16107538]. Interestingly, the levels of InsP6 precursors (InsP4 and InsP5) increased significantly leading to the production of a total amount of IPs similar to that of wild-type.
   follows step 5

Genes (12): AT4G08170, AT4G33770, ITPK1, ITPK4, IPK1, IPK2BETA, IPK2a, AT1G58643, AT1G22100, AT1G59312, AT1G58936, AT1G59171

Identifier: PWY-4562
Pathway class: Cyclitols Biosynthesis; Cyclitol Degradation
Part of: superpathway of lipid-dependent phytate biosynthesis
Linked pathways: D-myo-inositol 1,3,4,5,6-pentakisphosphate -> lipid-dependent phytate biosynthesis I (via Ins(1,4,5)P₃)
References: PMID 16107538, 15700415, 14568069

Summary:
General Information: Phytate (phytic acid) is the most abundant myo-inositol phosphate (hexakisphosphate) in plant cells. Phytate serves as a storage form of myo-inositol, phosphate and mineral nutrients for utilization during seed germination and seedling growth. It is deposited within single-membrane storage organelles referred to as protein bodies and is usually present as mixed complexes with minerals (K+, Mg2+, Ca2+, Fe2+, Zn2+) known as phytin [PMID 11590064, 8744268]. Up to 80% of the total seed phosphorus is stored in phytin [PMID 15700415]. Although phytate is found in large quantities in seeds, it is also present in other plant tissues and organs such as pollen, roots, tuber and turions (for review see [PMID 14568069]). The potential of phytate to form very stable complexes with mineral and proteins confers upon this molecule its notorious antinutritional properties. Humans and monogastric animals lack the hydrolytic phytases in their digestive tract. Therefore, the high concentrations of phytate in food grains and its ability to chelate mineral cations compromise mineral absorption. Undigested phytate in animal waste also contributes to eutrophication and environmental phosphorus pollution [PMID 11590064, 11906835]. Currently, little is known of the biosynthesis of phytate. There appears to be several routes of synthesis: a lipid-dependent route which uses Ins(1,4,5)P3 produced from phosphatidylinositol 4,5-biphosphate hydrolysis by phospholipase C (see phospholipases), and a lipid-independent route relying on the phosphorylation of myo-inositol or Ins(3)P. This Pathway in Plants: In this pathway, phytate is also obtained from the successive phosphorylation of Ins(1,4,5)P3 released from PtdIns(4,5)P2 (phosphatidylinositol 4,5-biphosphate) by the action of a specific phospholipase C, as is the case in lipid-dependent phytate biosynthesis I (via Ins(1,4,5)P₃). The utilization of lipid-derived Ins(1,4,5)P3, however, is indirect in that it first requires the conversion of Ins(1,4,5)P3 to Ins(1,3,4)P3. This presumably occurs through the action of a 3-kinase which produces Ins(1,3,4,5)P4, which is then hydrolyzed by a 5-phosphatase to produce Ins(1,3,4)P3 [PMID 14568069]. Ins(1,3,4)P3 is then converted by a type of Ins trisphosphate kinases which do not recognize Ins(1,4,5)P3 as substrate: an Ins(1,3,4)P3 5-/6-kinase. The following phosphorylation steps are catalyzed by the same enzymes used in lipid-dependent phytate biosynthesis I (via Ins(1,4,5)P₃): an Ins(1,4,5)P3 3-/5-/6-kinase, which in Arabidopsis thaliana is encoded by two genes, AtIPK2α andAtIPK2β; and an inositol polyphosphate 2-kinase, encoded by the Arabidopsis AtIPK1 gene. All of these proteins can catalyze the conversion of several inositol phosphates.
